MNXR104167: Heparin-glucosamine 3-O-sulfotransferase

Reaction: adenosine 3',5'-bisphosphate (MNXM1103458) + Heparan sulfate proteoglycan (MNXM7411) = 3'-phosphoadenylyl sulfate (MNXM1104555) + Heparan sulfate, precursor 15 (MNXM11785)
Not balanced or not checked.

The same reaction in each source database:
- BiGG S3T3g (Heparin-glucosamine 3-O-sulfotransferase): H+ + Heparan sulfate proteoglycan + Adenosine 3',5'-bisphosphate = Heparan sulfate, precursor 15 + 3'-Phosphoadenylyl sulfate
